MNXR163389: gamma-butyrobetainyl-CoA:electron-transfer flavoprotein 2,3-oxidoreductase

Reaction: Reduced electron-transferring flavoprotein + crotonobetainyl-CoA = Electron-transferring flavoprotein + 4-(trimethylamino)butanoyl-CoA
Not balanced or not checked.
EC numbers: 1.3.8.13 (crotonobetainyl-CoA reductase)

The same reaction in each source database:
- KEGG R11600 (gamma-butyrobetainyl-CoA:electron-transfer flavoprotein 2,3-oxidoreductase): 4-Trimethylammoniobutanoyl-CoA + Electron-transferring flavoprotein <=> (E)-4-(Trimethylammonio)but-2-enoyl-CoA + Reduced electron-transferring flavoprotein
